MNXR157124: Exchange of Succinic Semialdehyde

Reaction: succinate semialdehyde [side 1] = succinate semialdehyde [side 2]
Mass and charge balanced. Transport between compartments.
Compounds:
- succinate semialdehyde (MNXM172; chebi:57706), C4H5O3, charge -1, SMILES O=CCCC(=O)[O-]

The same reaction in each source database:
- BiGG EX_sucsal_e (Exchange of Succinic Semialdehyde): Succinic semialdehyde [model boundary] = Succinic semialdehyde [extracellular]
- BiGG SUCSALte (Transport of Succinic Semialdehyde, Extracellular Space): Succinic semialdehyde [extracellular] = Succinic semialdehyde [cytosol]
- BiGG SUCSALtm (Transport of Succinic Semialdehyde, Mitochondrial): Succinic semialdehyde [cytosol] = Succinic semialdehyde [mitochondrion]
- VMH SUCSALte: Succinic semialdehyde [cytosol] => Succinic semialdehyde [extracellular]
- VMH SUCSALtm: Succinic semialdehyde [mitochondrion] => Succinic semialdehyde [cytosol]
